Dibenz[a,j]anthracene
KEGG compound C19389
Also called: Dibenzo-1,2,7,8-anthracene

Properties:
* Formula: C22H14
* Exact mass: 278.1096
* Mol weight: 278.34

Cross-references:
* CAS: 224-41-9
* PubChem: 124490061
* ChEBI: 82438
